ER quality control (QC) pathways
SEL1L-HRD1-mediated ERAD in mammals. Huilun Helen Wang, et al. Nat Cell Biol. 2025 Jul;27(7). PMC12392366, F1

The ER hosts a network of QC mechanisms that ensure proper protein folding and maintain proteostasis. (1) Nascent proteins undergo folding and maturation with the assistance of molecular chaperones and folding enzymes before proceeding along the secretory pathway. Given the error-prone nature of protein folding and the high demand for protein synthesis, the ER relies on several robust QC mechanisms, including (2) ER-associated degradation (ERAD), (3) ER-phagy or ER-to-lysosome-associated degradation (ERLAD), and (4) unfolded protein response (UPR). (2) ERAD identifies misfolded or unassembled proteins, retrotranslocates them across the ER membrane, and targets them for ubiquitin-proteasomal-mediated degradation. (3) ER-phagy or ERLAD mediates the clearance of misfolded protein aggregates and/or damaged ER subdomains via lysosomal degradation, particularly when substrates are resistant to ERAD. (4) The UPR, triggered by activation of UPR sensors IRE1α, PERK or ATF6, aims to restore ER homeostasis by attenuating protein translation, inducing chaperone expression, and enhancing degradation pathways. Importantly, the UPR and ERAD pathways are functionally interconnected: UPR signaling upregulates the expression of ERAD components, while ERAD regulates UPR activity by mediating the degradation of key UPR sensors, such as IRE1α and ATF6. Together, these pathways coordinate to fine-tune the ER folding environment and preserve cellular proteostasis. Created in BioRender
